AMP deaminase 3 (gene AMPD3, UniProt Q01432, HMDBP00597, locus 11p15); also called AMP deaminase isoform E, Erythrocyte AMP deaminase, SubName: Adenosine monophosphate deaminase (Isoform E), isoform CRA_b, SubName: cDNA FLJ76195, highly similar to Homo sapiens adenosine monophosphate deaminase (isoform E) (AMPD3),mRNA

Organism: Homo sapiens
Type: enzyme
EC: 3.5.4.6
Location: Cytoplasmic
General function: Involved in deaminase activity
Specific function: AMP deaminase plays a critical role in energy metabolism.
Domains: A_deaminase (PF00962)

Reactions
reaction R00181 (experimental data)

Pathways
IMP biosynthesis via salvage pathway; Purine metabolism (map00230)

Associated metabolites
Propranolol; Adenosine monophosphate; Ammonia; Inosinic acid; Water

Gene Ontology
Biological process: purine nucleobase metabolic process; AMP catabolic process; purine-containing compound salvage; IMP salvage
Cellular component: cytosol
Function: catalytic activity; hydrolase activity; hydrolase activity, acting on carbon-nitrogen (but not peptide) bonds; hydrolase activity, acting on carbon-nitrogen (but not peptide) bonds, in cyclic amidines; amp deaminase activity; deaminase activity
Molecular function: metal ion binding; AMP deaminase activity
Process: metabolic process; nitrogen compound metabolic process; cellular nitrogen compound metabolic process; nucleobase, nucleoside, nucleotide and nucleic acid metabolic process; nucleobase, nucleoside and nucleotide metabolic process; nucleoside phosphate metabolic process; nucleotide metabolic process; cellular metabolic process; purine nucleotide metabolic process; purine nucleotide biosynthetic process; cellular aromatic compound metabolic process; nucleobase metabolic process; purine nucleoside monophosphate biosynthetic process; purine ribonucleoside monophosphate biosynthetic process; purine base metabolic process

References
PMID 14702039, PMID 15489334, PMID 19690332, PMID 1420359, PMID 1400401, PMID 8611627, PMID 8004104, PMID 7881427, PMID 9598089, PMID 11139257, PMID 11181995